CD163 (CD163 molecule)
Signalling relations curated in SPIKE. Organism: Homo sapiens.

- Interacts with: CSNK2B (IP) [PMID 16713569]